# OMD
Type: protein
Organism: Homo sapiens
Identifier: Q99983
Protein name: Osteomodulin

Curated causal relations that act on it:
1. BMP2 (Bone morphogenetic protein 2) increases the expression of OMD by transcriptional regulation (indirect).
  Evidence (PMID 16970923; Homo sapiens): Bmp-2 up regulates osad
2. TGFB1 (Transforming growth factor beta-1 proprotein) represses the expression of OMD by transcriptional regulation (indirect).
  Evidence (PMID 16970923; Homo sapiens): We found tgf-beta1 to down regulate osad